Dexamethasone (part 11 of 41)
Homo sapiens, Comparative Toxicogenomics Database, MeSH D003907

- [INS protein co-treated with Dexamethasone co-treated with 1-Methyl-3-isobutylxanthine co-treated with Indomethacin co-treated with bisphenol S] results in decreased expression of DONSON mRNA (PMID 28628672)
- [INS protein co-treated with Dexamethasone co-treated with 1-Methyl-3-isobutylxanthine co-treated with Indomethacin co-treated with bisphenol A] results in decreased expression of DPAGT1 mRNA (PMID 28628672)
- [INS protein co-treated with Dexamethasone co-treated with 1-Methyl-3-isobutylxanthine co-treated with Indomethacin co-treated with bisphenol S] results in decreased expression of DPAGT1 mRNA (PMID 28628672)
- [Ascorbic Acid co-treated with beta-glycerophosphoric acid co-treated with Dexamethasone] results in decreased expression of DPF1 mRNA (PMID 26424790)
- [INS protein co-treated with Dexamethasone co-treated with 1-Methyl-3-isobutylxanthine co-treated with Indomethacin co-treated with bisphenol F] results in increased expression of DPM2 mRNA (PMID 28628672)
- [INS protein co-treated with Dexamethasone co-treated with 1-Methyl-3-isobutylxanthine co-treated with Indomethacin co-treated with bisphenol F] results in decreased expression of DPP9 mRNA (PMID 28628672)
- [INS protein co-treated with Dexamethasone co-treated with 1-Methyl-3-isobutylxanthine co-treated with Indomethacin co-treated with bisphenol S] results in decreased expression of DPP9 mRNA (PMID 28628672)
- [INS protein co-treated with Dexamethasone co-treated with 1-Methyl-3-isobutylxanthine co-treated with Indomethacin] results in increased expression of DPT mRNA (PMID 28628672)
- [INS protein co-treated with Dexamethasone co-treated with 1-Methyl-3-isobutylxanthine co-treated with Indomethacin co-treated with bisphenol F] results in increased expression of DPY19L1P1 mRNA (PMID 28628672)
- [INS protein co-treated with Dexamethasone co-treated with 1-Methyl-3-isobutylxanthine co-treated with Indomethacin] results in decreased expression of DPYSL3 mRNA (PMID 28628672)
- [INS protein co-treated with Dexamethasone co-treated with 1-Methyl-3-isobutylxanthine co-treated with Indomethacin co-treated with bisphenol S] results in increased expression of DRAM2 mRNA (PMID 28628672)
- [INS protein co-treated with Dexamethasone co-treated with 1-Methyl-3-isobutylxanthine co-treated with Indomethacin co-treated with bisphenol A] results in decreased expression of DRAP1 mRNA (PMID 28628672)
- [INS protein co-treated with Dexamethasone co-treated with 1-Methyl-3-isobutylxanthine co-treated with Indomethacin co-treated with bisphenol S] results in decreased expression of DRAP1 mRNA (PMID 28628672)
- [INS protein co-treated with Dexamethasone co-treated with 1-Methyl-3-isobutylxanthine co-treated with Indomethacin co-treated with bisphenol A] results in increased expression of DRC9 mRNA (PMID 28628672)
- [INS protein co-treated with Dexamethasone co-treated with 1-Methyl-3-isobutylxanthine co-treated with Indomethacin co-treated with bisphenol F] results in increased expression of DRC9 mRNA (PMID 28628672)
- [INS protein co-treated with Dexamethasone co-treated with 1-Methyl-3-isobutylxanthine co-treated with Indomethacin co-treated with bisphenol S] results in increased expression of DRC9 mRNA (PMID 28628672)
- [INS protein co-treated with Dexamethasone co-treated with 1-Methyl-3-isobutylxanthine co-treated with Indomethacin co-treated with bisphenol F] results in increased expression of DRG2 mRNA (PMID 28628672)
- [INS protein co-treated with Dexamethasone co-treated with 1-Methyl-3-isobutylxanthine co-treated with Indomethacin] results in decreased expression of DSP mRNA (PMID 28628672)
- [Dexamethasone co-treated with beta-glycerophosphoric acid co-treated with ascorbate-2-phosphate] results in increased expression of DSPP mRNA (PMID 35738543)
- lead nitrate inhibits the reaction [[Dexamethasone co-treated with beta-glycerophosphoric acid co-treated with ascorbate-2-phosphate] results in increased expression of DSPP mRNA] (PMID 35738543)
- [INS protein co-treated with Dexamethasone co-treated with 1-Methyl-3-isobutylxanthine co-treated with Indomethacin co-treated with bisphenol A] results in decreased expression of DST mRNA (PMID 28628672)
- [INS protein co-treated with Dexamethasone co-treated with 1-Methyl-3-isobutylxanthine co-treated with Indomethacin co-treated with bisphenol F] results in decreased expression of DST mRNA (PMID 28628672)
- [INS protein co-treated with Dexamethasone co-treated with 1-Methyl-3-isobutylxanthine co-treated with Indomethacin co-treated with bisphenol S] results in decreased expression of DST mRNA (PMID 28628672)
- [diisononyl phthalate co-treated with Diethylhexyl Phthalate] promotes the reaction [Dexamethasone results in increased expression of DUSP1 mRNA] (PMID 32998617)
- diisononyl phthalate promotes the reaction [Dexamethasone results in increased expression of DUSP1 mRNA] (PMID 32998617)
- Estradiol inhibits the reaction [Dexamethasone results in increased expression of DUSP1 mRNA] (PMID 23183181)
- [Mifepristone co-treated with Dexamethasone] results in decreased expression of DUSP1 mRNA (PMID 34273429)
- [monobutyl phthalate co-treated with Dexamethasone] results in increased expression of DUSP1 mRNA (PMID 34273429)
- [INS protein co-treated with Dexamethasone co-treated with 1-Methyl-3-isobutylxanthine co-treated with Indomethacin co-treated with bisphenol A] results in decreased expression of DUSP5 mRNA (PMID 28628672)
- [INS protein co-treated with Dexamethasone co-treated with 1-Methyl-3-isobutylxanthine co-treated with Indomethacin] results in increased expression of DUSP6 mRNA (PMID 28628672)
- [INS protein co-treated with Dexamethasone co-treated with 1-Methyl-3-isobutylxanthine co-treated with Indomethacin co-treated with bisphenol S] results in decreased expression of DUSP9 mRNA (PMID 28628672)
- [INS protein co-treated with Dexamethasone co-treated with 1-Methyl-3-isobutylxanthine co-treated with Indomethacin co-treated with bisphenol F] results in increased expression of DVL2 mRNA (PMID 28628672)
- [INS protein co-treated with Dexamethasone co-treated with 1-Methyl-3-isobutylxanthine co-treated with Indomethacin co-treated with bisphenol A] results in decreased expression of DYNC1H1 mRNA (PMID 28628672)
- [INS protein co-treated with Dexamethasone co-treated with 1-Methyl-3-isobutylxanthine co-treated with Indomethacin co-treated with bisphenol F] results in decreased expression of DYNC1H1 mRNA (PMID 28628672)
- [INS protein co-treated with Dexamethasone co-treated with 1-Methyl-3-isobutylxanthine co-treated with Indomethacin co-treated with bisphenol S] results in decreased expression of DYNC1H1 mRNA (PMID 28628672)
- [INS protein co-treated with Dexamethasone co-treated with 1-Methyl-3-isobutylxanthine co-treated with Indomethacin co-treated with bisphenol F] results in increased expression of DYNC1I2 mRNA (PMID 28628672)
- [INS protein co-treated with Dexamethasone co-treated with 1-Methyl-3-isobutylxanthine co-treated with Indomethacin co-treated with bisphenol S] results in increased expression of DYNLT3 mRNA (PMID 28628672)
- [INS protein co-treated with Dexamethasone co-treated with 1-Methyl-3-isobutylxanthine co-treated with Indomethacin co-treated with bisphenol S] results in increased expression of DYRK2 mRNA (PMID 28628672)
- [INS protein co-treated with Dexamethasone co-treated with 1-Methyl-3-isobutylxanthine co-treated with Indomethacin co-treated with bisphenol S] results in increased expression of DYRK4 mRNA (PMID 28628672)
- [INS protein co-treated with Dexamethasone co-treated with 1-Methyl-3-isobutylxanthine co-treated with Indomethacin co-treated with bisphenol F] results in increased expression of DZIP3 mRNA (PMID 28628672)
- [INS protein co-treated with Dexamethasone co-treated with 1-Methyl-3-isobutylxanthine co-treated with Indomethacin co-treated with bisphenol F] results in increased expression of EAPP mRNA (PMID 28628672)
- [INS protein co-treated with Dexamethasone co-treated with 1-Methyl-3-isobutylxanthine co-treated with Indomethacin co-treated with bisphenol S] results in increased expression of EAPP mRNA (PMID 28628672)
- [INS protein co-treated with Dexamethasone co-treated with 1-Methyl-3-isobutylxanthine co-treated with Indomethacin co-treated with bisphenol A] results in increased expression of EBF1 mRNA (PMID 28628672)
- [INS protein co-treated with Dexamethasone co-treated with 1-Methyl-3-isobutylxanthine co-treated with Indomethacin co-treated with bisphenol A] results in increased expression of EBF3 mRNA (PMID 28628672)
- [INS protein co-treated with Dexamethasone co-treated with 1-Methyl-3-isobutylxanthine co-treated with Indomethacin co-treated with bisphenol F] results in increased expression of EBF3 mRNA (PMID 28628672)
- [INS protein co-treated with Dexamethasone co-treated with 1-Methyl-3-isobutylxanthine co-treated with Indomethacin co-treated with bisphenol A] results in decreased expression of EBLN2 mRNA (PMID 28628672)
- [INS protein co-treated with Dexamethasone co-treated with 1-Methyl-3-isobutylxanthine co-treated with Indomethacin co-treated with bisphenol S] results in decreased expression of EBLN2 mRNA (PMID 28628672)
- [INS protein co-treated with Dexamethasone co-treated with 1-Methyl-3-isobutylxanthine co-treated with Indomethacin co-treated with bisphenol A] results in decreased expression of ECHDC1 mRNA (PMID 28628672)
- [INS protein co-treated with Dexamethasone co-treated with 1-Methyl-3-isobutylxanthine co-treated with Indomethacin co-treated with bisphenol A] results in increased expression of ECM2 mRNA (PMID 28628672)
- [INS protein co-treated with Dexamethasone co-treated with 1-Methyl-3-isobutylxanthine co-treated with Indomethacin co-treated with bisphenol A] results in increased expression of EDA mRNA (PMID 28628672)
- [INS protein co-treated with Dexamethasone co-treated with 1-Methyl-3-isobutylxanthine co-treated with Indomethacin co-treated with bisphenol F] results in decreased expression of EDARADD mRNA (PMID 28628672)
- [INS protein co-treated with Dexamethasone co-treated with 1-Methyl-3-isobutylxanthine co-treated with Indomethacin co-treated with bisphenol F] results in increased expression of EDC3 mRNA (PMID 28628672)
- [INS protein co-treated with Dexamethasone co-treated with 1-Methyl-3-isobutylxanthine co-treated with Indomethacin co-treated with bisphenol F] results in decreased expression of EDEM1 mRNA (PMID 28628672)
- [INS protein co-treated with Dexamethasone co-treated with 1-Methyl-3-isobutylxanthine co-treated with Indomethacin co-treated with bisphenol A] results in increased expression of EDEM2 mRNA (PMID 28628672)
- [INS protein co-treated with Dexamethasone co-treated with 1-Methyl-3-isobutylxanthine co-treated with Indomethacin co-treated with bisphenol F] results in increased expression of EDEM2 mRNA (PMID 28628672)
- [INS protein co-treated with Dexamethasone co-treated with 1-Methyl-3-isobutylxanthine co-treated with Indomethacin co-treated with bisphenol A] results in increased expression of EDEM3 mRNA (PMID 28628672)
- [INS protein co-treated with Dexamethasone co-treated with 1-Methyl-3-isobutylxanthine co-treated with Indomethacin co-treated with bisphenol A] results in increased expression of EDNRB mRNA (PMID 28628672)
- [INS protein co-treated with Dexamethasone co-treated with 1-Methyl-3-isobutylxanthine co-treated with Indomethacin] results in increased expression of EDNRB mRNA (PMID 28628672)
- [INS protein co-treated with Dexamethasone co-treated with 1-Methyl-3-isobutylxanthine co-treated with Indomethacin co-treated with bisphenol F] results in decreased expression of EEF1A1 mRNA (PMID 28628672)
- [INS protein co-treated with Dexamethasone co-treated with 1-Methyl-3-isobutylxanthine co-treated with Indomethacin co-treated with bisphenol F] results in decreased expression of EEF1A1P22 mRNA (PMID 28628672)
- [INS protein co-treated with Dexamethasone co-treated with 1-Methyl-3-isobutylxanthine co-treated with Indomethacin co-treated with bisphenol F] results in decreased expression of EEF1B2 mRNA (PMID 28628672)
- [INS protein co-treated with Dexamethasone co-treated with 1-Methyl-3-isobutylxanthine co-treated with Indomethacin co-treated with bisphenol A] results in decreased expression of EEF2 mRNA (PMID 28628672)
- [INS protein co-treated with Dexamethasone co-treated with 1-Methyl-3-isobutylxanthine co-treated with Indomethacin co-treated with bisphenol F] results in decreased expression of EEF2 mRNA (PMID 28628672)
- [INS protein co-treated with Dexamethasone co-treated with 1-Methyl-3-isobutylxanthine co-treated with Indomethacin co-treated with bisphenol S] results in decreased expression of EEF2 mRNA (PMID 28628672)
- [INS protein co-treated with Dexamethasone co-treated with 1-Methyl-3-isobutylxanthine co-treated with Indomethacin co-treated with bisphenol S] results in increased expression of EFEMP1 mRNA (PMID 28628672)
- [INS protein co-treated with Dexamethasone co-treated with 1-Methyl-3-isobutylxanthine co-treated with Indomethacin co-treated with bisphenol A] results in increased expression of EFNB1 mRNA (PMID 28628672)
- [INS protein co-treated with Dexamethasone co-treated with 1-Methyl-3-isobutylxanthine co-treated with Indomethacin co-treated with bisphenol F] results in increased expression of EFNB1 mRNA (PMID 28628672)
- [INS protein co-treated with Dexamethasone co-treated with 1-Methyl-3-isobutylxanthine co-treated with Indomethacin co-treated with bisphenol A] results in increased expression of EFS mRNA (PMID 28628672)
- [INS protein co-treated with Dexamethasone co-treated with 1-Methyl-3-isobutylxanthine co-treated with Indomethacin co-treated with bisphenol A] results in decreased expression of EFTUD2 mRNA (PMID 28628672)
- Dexamethasone inhibits the reaction [EGF protein promotes the reaction [EGFR protein binds to GRB2 protein]] (PMID 10807665)
- Dexamethasone inhibits the reaction [EGF protein promotes the reaction [EGFR protein binds to HRAS protein]] (PMID 10807665)
- Dexamethasone inhibits the reaction [EGF protein results in increased expression of MAPK1 protein modified form] (PMID 17077316)
- Dexamethasone inhibits the reaction [EGF protein results in increased expression of MAPK3 protein modified form] (PMID 17077316)
- Dexamethasone inhibits the reaction [EGF protein results in increased expression of PTGS2 protein] (PMID 17077316)
- Dexamethasone inhibits the reaction [EGF protein results in increased phosphorylation of MAP2K1 protein] (PMID 10807665)
- Dexamethasone inhibits the reaction [EGF protein results in increased phosphorylation of MAPK3 protein] (PMID 10807665)
- Dexamethasone inhibits the reaction [EGF protein results in increased phosphorylation of MAPK8 protein] (PMID 10807665)
- Mifepristone inhibits the reaction [Dexamethasone inhibits the reaction [EGF protein promotes the reaction [EGFR protein binds to GRB2 protein]]] (PMID 10807665)
- Mifepristone inhibits the reaction [Dexamethasone inhibits the reaction [EGF protein promotes the reaction [EGFR protein binds to HRAS protein]]] (PMID 10807665)
- Mifepristone inhibits the reaction [Dexamethasone inhibits the reaction [EGF protein results in increased phosphorylation of MAP2K1 protein]] (PMID 10807665)
- Mifepristone inhibits the reaction [Dexamethasone inhibits the reaction [EGF protein results in increased phosphorylation of MAPK3 protein]] (PMID 10807665)
- Mifepristone inhibits the reaction [Dexamethasone inhibits the reaction [EGF protein results in increased phosphorylation of MAPK8 protein]] (PMID 10807665)
- [INS protein co-treated with Dexamethasone co-treated with 1-Methyl-3-isobutylxanthine co-treated with Indomethacin co-treated with bisphenol A] results in increased expression of EGFLAM mRNA (PMID 28628672)
- [INS protein co-treated with Dexamethasone co-treated with 1-Methyl-3-isobutylxanthine co-treated with Indomethacin co-treated with bisphenol F] results in increased expression of EGFLAM mRNA (PMID 28628672)
- [INS protein co-treated with Dexamethasone co-treated with 1-Methyl-3-isobutylxanthine co-treated with Indomethacin co-treated with bisphenol S] results in decreased expression of EHBP1 mRNA (PMID 28628672)
- [INS protein co-treated with Dexamethasone co-treated with 1-Methyl-3-isobutylxanthine co-treated with Indomethacin co-treated with bisphenol F] results in increased expression of EID2 mRNA (PMID 28628672)
- [INS protein co-treated with Dexamethasone co-treated with 1-Methyl-3-isobutylxanthine co-treated with Indomethacin co-treated with bisphenol A] results in decreased expression of EID3 mRNA (PMID 28628672)
- [INS protein co-treated with Dexamethasone co-treated with 1-Methyl-3-isobutylxanthine co-treated with Indomethacin co-treated with bisphenol S] results in decreased expression of EID3 mRNA (PMID 28628672)
- [INS protein co-treated with Dexamethasone co-treated with 1-Methyl-3-isobutylxanthine co-treated with Indomethacin co-treated with bisphenol F] results in increased expression of EIF1AD mRNA (PMID 28628672)
- [INS protein co-treated with Dexamethasone co-treated with 1-Methyl-3-isobutylxanthine co-treated with Indomethacin co-treated with bisphenol F] results in decreased expression of EIF2B5 mRNA (PMID 28628672)
- [INS protein co-treated with Dexamethasone co-treated with 1-Methyl-3-isobutylxanthine co-treated with Indomethacin co-treated with bisphenol F] results in decreased expression of EIF3A mRNA (PMID 28628672)
- [INS protein co-treated with Dexamethasone co-treated with 1-Methyl-3-isobutylxanthine co-treated with Indomethacin co-treated with bisphenol S] results in decreased expression of EIF3A mRNA (PMID 28628672)
- [INS protein co-treated with Dexamethasone co-treated with 1-Methyl-3-isobutylxanthine co-treated with Indomethacin co-treated with bisphenol F] results in decreased expression of EIF3L mRNA (PMID 28628672)
- [INS protein co-treated with Dexamethasone co-treated with 1-Methyl-3-isobutylxanthine co-treated with Indomethacin co-treated with bisphenol F] results in increased expression of EIF4E mRNA (PMID 28628672)
- afuresertib promotes the reaction [[pomalidomide co-treated with Dexamethasone] results in decreased phosphorylation of EIF4EBP1 protein] (PMID 29928335)
- [pomalidomide co-treated with Dexamethasone] results in decreased phosphorylation of EIF4EBP1 protein (PMID 29928335)
- [INS protein co-treated with Dexamethasone co-treated with 1-Methyl-3-isobutylxanthine co-treated with Indomethacin co-treated with bisphenol F] results in increased expression of EIF4EBP2 mRNA (PMID 28628672)
- [INS protein co-treated with Dexamethasone co-treated with 1-Methyl-3-isobutylxanthine co-treated with Indomethacin co-treated with bisphenol F] results in increased expression of EIF4ENIF1 mRNA (PMID 28628672)
- [INS protein co-treated with Dexamethasone co-treated with 1-Methyl-3-isobutylxanthine co-treated with Indomethacin co-treated with bisphenol A] results in decreased expression of EIF4G1 mRNA (PMID 28628672)
- [INS protein co-treated with Dexamethasone co-treated with 1-Methyl-3-isobutylxanthine co-treated with Indomethacin co-treated with bisphenol F] results in decreased expression of EIF4G1 mRNA (PMID 28628672)
- [INS protein co-treated with Dexamethasone co-treated with 1-Methyl-3-isobutylxanthine co-treated with Indomethacin co-treated with bisphenol S] results in decreased expression of EIF4G1 mRNA (PMID 28628672)
- [INS protein co-treated with Dexamethasone co-treated with 1-Methyl-3-isobutylxanthine co-treated with Indomethacin co-treated with bisphenol F] results in decreased expression of EIF4G2 mRNA (PMID 28628672)
- [INS protein co-treated with Dexamethasone co-treated with 1-Methyl-3-isobutylxanthine co-treated with Indomethacin co-treated with bisphenol F] results in decreased expression of EIF4H mRNA (PMID 28628672)
- [INS protein co-treated with Dexamethasone co-treated with 1-Methyl-3-isobutylxanthine co-treated with Indomethacin co-treated with bisphenol A] results in decreased expression of EIF5A2 mRNA (PMID 28628672)
- [INS protein co-treated with Dexamethasone co-treated with 1-Methyl-3-isobutylxanthine co-treated with Indomethacin co-treated with bisphenol A] results in decreased expression of EIF6 mRNA (PMID 28628672)
- [INS protein co-treated with Dexamethasone co-treated with 1-Methyl-3-isobutylxanthine co-treated with Indomethacin co-treated with bisphenol F] results in decreased expression of EIF6 mRNA (PMID 28628672)
- [INS protein co-treated with Dexamethasone co-treated with 1-Methyl-3-isobutylxanthine co-treated with Indomethacin co-treated with bisphenol A] results in increased expression of ELAC1 mRNA (PMID 28628672)
- [INS protein co-treated with Dexamethasone co-treated with 1-Methyl-3-isobutylxanthine co-treated with Indomethacin co-treated with bisphenol F] results in increased expression of ELAC1 mRNA (PMID 28628672)
- [INS protein co-treated with Dexamethasone co-treated with 1-Methyl-3-isobutylxanthine co-treated with Indomethacin co-treated with bisphenol A] results in increased expression of ELANE mRNA (PMID 28628672)
- [INS protein co-treated with Dexamethasone co-treated with 1-Methyl-3-isobutylxanthine co-treated with Indomethacin co-treated with bisphenol A] results in increased expression of ELAPOR2 mRNA (PMID 28628672)
- [INS protein co-treated with Dexamethasone co-treated with 1-Methyl-3-isobutylxanthine co-treated with Indomethacin co-treated with bisphenol F] results in increased expression of ELAPOR2 mRNA (PMID 28628672)
- [INS protein co-treated with Dexamethasone co-treated with 1-Methyl-3-isobutylxanthine co-treated with Indomethacin co-treated with bisphenol S] results in increased expression of ELAPOR2 mRNA (PMID 28628672)
- [Dexamethasone co-treated with Genistein] results in decreased expression of ELF5 mRNA (PMID 25136773)
- [INS protein co-treated with Dexamethasone co-treated with 1-Methyl-3-isobutylxanthine co-treated with Indomethacin co-treated with bisphenol F] results in decreased expression of ELMO2 mRNA (PMID 28628672)
- [INS protein co-treated with Dexamethasone co-treated with 1-Methyl-3-isobutylxanthine co-treated with Indomethacin co-treated with bisphenol S] results in decreased expression of ELMO2 mRNA (PMID 28628672)
- [INS protein co-treated with Dexamethasone co-treated with 1-Methyl-3-isobutylxanthine co-treated with Indomethacin co-treated with bisphenol A] results in increased expression of ELMOD2 mRNA (PMID 28628672)
- [INS protein co-treated with Dexamethasone co-treated with 1-Methyl-3-isobutylxanthine co-treated with Indomethacin] results in increased expression of ELOVL5 mRNA (PMID 28628672)
- [INS protein co-treated with Dexamethasone co-treated with 1-Methyl-3-isobutylxanthine co-treated with Indomethacin co-treated with bisphenol F] results in decreased expression of ELOVL6 mRNA (PMID 28628672)
- [INS protein co-treated with Dexamethasone co-treated with 1-Methyl-3-isobutylxanthine co-treated with Indomethacin co-treated with bisphenol S] results in increased expression of ELP4 mRNA (PMID 28628672)
- [INS protein co-treated with Dexamethasone co-treated with 1-Methyl-3-isobutylxanthine co-treated with Indomethacin co-treated with bisphenol S] results in decreased expression of EMC1 mRNA (PMID 28628672)
- [INS protein co-treated with Dexamethasone co-treated with 1-Methyl-3-isobutylxanthine co-treated with Indomethacin co-treated with bisphenol A] results in decreased expression of EMC3-AS1 mRNA (PMID 28628672)
- [INS protein co-treated with Dexamethasone co-treated with 1-Methyl-3-isobutylxanthine co-treated with Indomethacin co-treated with bisphenol S] results in decreased expression of EMC3-AS1 mRNA (PMID 28628672)
- [INS protein co-treated with Dexamethasone co-treated with 1-Methyl-3-isobutylxanthine co-treated with Indomethacin co-treated with bisphenol S] results in increased expression of EMC9 mRNA (PMID 28628672)
- [INS protein co-treated with Dexamethasone co-treated with 1-Methyl-3-isobutylxanthine co-treated with Indomethacin co-treated with bisphenol S] results in increased expression of EMG1 mRNA (PMID 28628672)
- [INS protein co-treated with Dexamethasone co-treated with 1-Methyl-3-isobutylxanthine co-treated with Indomethacin co-treated with bisphenol A] results in decreased expression of EML4 mRNA (PMID 28628672)
- [Dexamethasone co-treated with 8-Bromo Cyclic Adenosine Monophosphate co-treated with 1-Methyl-3-isobutylxanthine] results in increased expression of EMP2 mRNA (PMID 16997883)
- [INS protein co-treated with Dexamethasone co-treated with 1-Methyl-3-isobutylxanthine co-treated with Indomethacin co-treated with bisphenol A] results in increased expression of EMP2 mRNA (PMID 28628672)
- [INS protein co-treated with Dexamethasone co-treated with 1-Methyl-3-isobutylxanthine co-treated with Indomethacin co-treated with bisphenol A] results in increased expression of EMX2 mRNA (PMID 28628672)
- [INS protein co-treated with Dexamethasone co-treated with 1-Methyl-3-isobutylxanthine co-treated with Indomethacin co-treated with bisphenol A] results in increased expression of EMX2OS mRNA (PMID 28628672)
- [INS protein co-treated with Dexamethasone co-treated with 1-Methyl-3-isobutylxanthine co-treated with Indomethacin co-treated with bisphenol F] results in increased expression of EN1 mRNA (PMID 28628672)
- [INS protein co-treated with Dexamethasone co-treated with 1-Methyl-3-isobutylxanthine co-treated with Indomethacin co-treated with bisphenol S] results in increased expression of EN1 mRNA (PMID 28628672)
- [INS protein co-treated with Dexamethasone co-treated with 1-Methyl-3-isobutylxanthine co-treated with Indomethacin co-treated with bisphenol A] results in decreased expression of ENO1 mRNA (PMID 28628672)
- [INS protein co-treated with Dexamethasone co-treated with 1-Methyl-3-isobutylxanthine co-treated with Indomethacin co-treated with bisphenol S] results in increased expression of ENO2 mRNA (PMID 28628672)
- [INS protein co-treated with Dexamethasone co-treated with 1-Methyl-3-isobutylxanthine co-treated with Indomethacin co-treated with bisphenol S] results in decreased expression of ENO3 mRNA (PMID 28628672)
- [INS protein co-treated with Dexamethasone co-treated with 1-Methyl-3-isobutylxanthine co-treated with Indomethacin co-treated with bisphenol A] results in increased expression of ENPP1 mRNA (PMID 28628672)
- [INS protein co-treated with Dexamethasone co-treated with 1-Methyl-3-isobutylxanthine co-treated with Indomethacin co-treated with bisphenol F] results in increased expression of ENPP1 mRNA (PMID 28628672)
- [INS protein co-treated with Dexamethasone co-treated with 1-Methyl-3-isobutylxanthine co-treated with Indomethacin] results in increased expression of ENPP1 mRNA (PMID 28628672)
- [INS protein co-treated with Dexamethasone co-treated with 1-Methyl-3-isobutylxanthine co-treated with Indomethacin co-treated with bisphenol A] results in decreased expression of ENPP2 mRNA (PMID 28628672)
- [INS protein co-treated with Dexamethasone co-treated with 1-Methyl-3-isobutylxanthine co-treated with Indomethacin co-treated with bisphenol F] results in decreased expression of ENPP2 mRNA (PMID 28628672)
- [INS protein co-treated with Dexamethasone co-treated with 1-Methyl-3-isobutylxanthine co-treated with Indomethacin co-treated with bisphenol A] results in increased expression of ENTPD4 mRNA (PMID 28628672)
- [INS protein co-treated with Dexamethasone co-treated with 1-Methyl-3-isobutylxanthine co-treated with Indomethacin co-treated with bisphenol A] results in decreased expression of ENTPD6 mRNA (PMID 28628672)
- [INS protein co-treated with Dexamethasone co-treated with 1-Methyl-3-isobutylxanthine co-treated with Indomethacin co-treated with bisphenol F] results in decreased expression of ENTPD6 mRNA (PMID 28628672)
- [INS protein co-treated with Dexamethasone co-treated with 1-Methyl-3-isobutylxanthine co-treated with Indomethacin co-treated with bisphenol S] results in increased expression of ENY2 mRNA (PMID 28628672)
- [INS protein co-treated with Dexamethasone co-treated with 1-Methyl-3-isobutylxanthine co-treated with Indomethacin co-treated with bisphenol F] results in decreased expression of EOGT mRNA (PMID 28628672)
- Dexamethasone promotes the reaction [EP300 protein binds to SLC4A2 promoter] (PMID 18188457)
- [Ursodeoxycholic Acid co-treated with Dexamethasone] promotes the reaction [EP300 protein binds to NR3C1 protein binds to HNF1A protein binds to SLC4A2 promoter alternative form] (PMID 18188457)
- [Ursodeoxycholic Acid co-treated with Dexamethasone] promotes the reaction [EP300 protein binds to SLC4A2 promoter] (PMID 18188457)
- [Ursodeoxycholic Acid co-treated with Dexamethasone] promotes the reaction [EP300 protein binds to SLC4A2 promoter alternative form] (PMID 18188457)
- [Ursodeoxycholic Acid co-treated with Dexamethasone] promotes the reaction [HNF1B protein binds to NR3C1 protein binds to EP300 protein binds to SLC4A2 promoter alternative form] (PMID 18188457)
- [INS protein co-treated with Dexamethasone co-treated with 1-Methyl-3-isobutylxanthine co-treated with Indomethacin co-treated with bisphenol A] results in decreased expression of EP400 mRNA (PMID 28628672)
- [INS protein co-treated with Dexamethasone co-treated with 1-Methyl-3-isobutylxanthine co-treated with Indomethacin co-treated with bisphenol F] results in decreased expression of EP400 mRNA (PMID 28628672)
- [INS protein co-treated with Dexamethasone co-treated with 1-Methyl-3-isobutylxanthine co-treated with Indomethacin co-treated with bisphenol S] results in decreased expression of EP400 mRNA (PMID 28628672)
- [INS protein co-treated with Dexamethasone co-treated with 1-Methyl-3-isobutylxanthine co-treated with Indomethacin co-treated with bisphenol S] results in increased expression of EPB41L1 mRNA (PMID 28628672)
